DSC1 (desmocollin 1)
Signalling relations curated in SPIKE. Organism: Homo sapiens.

Interacts with: GOSR1 (IP) [PMID 20562859]